Cholesterol, Dietary (part 1 of 2)
Mesocricetus auratus, Comparative Toxicogenomics Database, MeSH D002791

Cholesterol, Dietary results in increased expression of mRNA:
- ABCA1, G6PD, PPARGC1A (PMID 19509184)

Cholesterol, Dietary results in decreased expression of mRNA:
- LDLR (PMID 19509184)

Interactions in context:
- [Fructose co-treated with Dietary Fats co-treated with Cholesterol, Dietary] results in increased expression of ABCA1 mRNA (PMID 19509184)
- [lard co-treated with Cholesterol, Dietary] results in increased expression of ACACA mRNA (PMID 23691094)
- nuciferine inhibits the reaction [[lard co-treated with Cholesterol, Dietary] results in increased expression of ACACA mRNA] (PMID 23691094)
- [Fructose co-treated with Dietary Fats co-treated with Cholesterol, Dietary] results in increased expression of ACADVL mRNA (PMID 19509184)
- [lard co-treated with Cholesterol, Dietary] results in decreased secretion of ADIPOQ protein (PMID 23691094)
- nuciferine inhibits the reaction [[lard co-treated with Cholesterol, Dietary] results in decreased secretion of ADIPOQ protein] (PMID 23691094)
- [Butter co-treated with Cholesterol, Dietary] results in increased expression of APOA1 protein (PMID 15735083)
- [Coconut Oil co-treated with Cholesterol, Dietary] results in increased expression of APOA1 protein (PMID 15735083)
- [Fructose co-treated with Dietary Fats co-treated with Cholesterol, Dietary] results in increased expression of APOA1 mRNA (PMID 19509184)
- [Margarine co-treated with Cholesterol, Dietary] results in decreased expression of APOA1 protein (PMID 15735083)
- [Rapeseed Oil co-treated with Cholesterol, Dietary] results in decreased expression of APOA1 protein (PMID 15735083)
- [Soybean Oil co-treated with Cholesterol, Dietary] results in decreased expression of APOA1 protein (PMID 15735083)
- [lard co-treated with Cholesterol, Dietary] results in decreased expression of APOB mRNA (PMID 23691094)
- nuciferine inhibits the reaction [[lard co-treated with Cholesterol, Dietary] results in decreased expression of APOB mRNA] (PMID 23691094)
- [Fructose co-treated with Dietary Fats co-treated with Cholesterol, Dietary] results in decreased expression of APOC3 mRNA (PMID 19509184)
- [Fructose co-treated with Dietary Fats co-treated with Cholesterol, Dietary] results in decreased expression of APOE mRNA (PMID 19509184)
- [Coconut Oil co-treated with Cholesterol, Dietary co-treated with Cholic Acid] results in decreased activity of CAT protein (PMID 25381951)
- geraniol inhibits the reaction [[Coconut Oil co-treated with Cholesterol, Dietary co-treated with Cholic Acid] results in decreased activity of CAT protein] (PMID 25381951)
- [lard co-treated with Cholesterol, Dietary] results in decreased activity of CAT protein (PMID 23691094)
- nuciferine inhibits the reaction [[lard co-treated with Cholesterol, Dietary] results in decreased activity of CAT protein] (PMID 23691094)
- [lard co-treated with Cholesterol, Dietary] results in increased expression of CD36 mRNA (PMID 23691094)
- [lard co-treated with Cholesterol, Dietary] results in increased expression of CD36 protein (PMID 23691094)
- nuciferine inhibits the reaction [[lard co-treated with Cholesterol, Dietary] results in increased expression of CD36 mRNA] (PMID 23691094)
- nuciferine inhibits the reaction [[lard co-treated with Cholesterol, Dietary] results in increased expression of CD36 protein] (PMID 23691094)
- [Fructose co-treated with Dietary Fats co-treated with Cholesterol, Dietary] results in increased expression of CPT1A mRNA (PMID 19509184)
- [lard co-treated with Cholesterol, Dietary] results in decreased expression of CPT1A mRNA (PMID 23691094)
- nuciferine inhibits the reaction [[lard co-treated with Cholesterol, Dietary] results in decreased expression of CPT1A mRNA] (PMID 23691094)
- [Coconut Oil co-treated with Cholesterol, Dietary co-treated with Cholic Acid] results in increased expression of CRP protein (PMID 25218494, 26004525)
- geraniol inhibits the reaction [[Coconut Oil co-treated with Cholesterol, Dietary co-treated with Cholic Acid] results in increased expression of CRP protein] (PMID 25218494, 26004525)
- [lard co-treated with Cholesterol, Dietary] results in increased expression of CYP2E1 mRNA (PMID 23691094)
- nuciferine inhibits the reaction [[lard co-treated with Cholesterol, Dietary] results in increased expression of CYP2E1 mRNA] (PMID 23691094)
- [lard co-treated with Cholesterol, Dietary] results in increased expression of DGAT2 mRNA (PMID 23691094)
- nuciferine inhibits the reaction [[lard co-treated with Cholesterol, Dietary] results in increased expression of DGAT2 mRNA] (PMID 23691094)
- [lard co-treated with Cholesterol, Dietary] results in increased expression of FAS mRNA (PMID 23691094)
- [lard co-treated with Cholesterol, Dietary] results in increased expression of FAS protein (PMID 23691094)
- nuciferine inhibits the reaction [[lard co-treated with Cholesterol, Dietary] results in increased expression of FAS mRNA] (PMID 23691094)
- nuciferine inhibits the reaction [[lard co-treated with Cholesterol, Dietary] results in increased expression of FAS protein] (PMID 23691094)
- [Fructose co-treated with Dietary Fats co-treated with Cholesterol, Dietary] results in increased expression of G6PD mRNA (PMID 19509184)
- [Coconut Oil co-treated with Cholesterol, Dietary co-treated with Cholic Acid] results in decreased activity of GSR protein (PMID 25381951)
- geraniol inhibits the reaction [[Coconut Oil co-treated with Cholesterol, Dietary co-treated with Cholic Acid] results in decreased activity of GSR protein] (PMID 25381951)
- [Coconut Oil co-treated with Cholesterol, Dietary co-treated with Cholic Acid] results in increased activity of HMGCR protein (PMID 25218494)
- geraniol inhibits the reaction [[Coconut Oil co-treated with Cholesterol, Dietary co-treated with Cholic Acid] results in increased activity of HMGCR protein] (PMID 25218494)
- [lard co-treated with Cholesterol, Dietary] results in increased secretion of IL6 protein (PMID 23691094)
- nuciferine inhibits the reaction [[lard co-treated with Cholesterol, Dietary] results in increased secretion of IL6 protein] (PMID 23691094)
- [lard co-treated with Cholesterol, Dietary] results in increased secretion of INS protein (PMID 23691094)
- nuciferine inhibits the reaction [[lard co-treated with Cholesterol, Dietary] results in increased secretion of INS protein] (PMID 23691094)
- [Fructose co-treated with Dietary Fats co-treated with Cholesterol, Dietary] results in decreased phosphorylation of INSR protein (PMID 19509184)
- [Fructose co-treated with Dietary Fats co-treated with Cholesterol, Dietary] results in decreased expression of and results in decreased phosphorylation of IRS1 protein (PMID 19509184)
- [Fructose co-treated with Dietary Fats co-treated with Cholesterol, Dietary] results in decreased expression of and results in decreased phosphorylation of IRS2 protein (PMID 19509184)
- [Coconut Oil co-treated with Cholesterol, Dietary co-treated with Cholic Acid] results in decreased activity of LCAT protein (PMID 25218494)
- [Fructose co-treated with Dietary Fats co-treated with Cholesterol, Dietary] results in increased expression of LCAT mRNA (PMID 19509184)
- geraniol inhibits the reaction [[Coconut Oil co-treated with Cholesterol, Dietary co-treated with Cholic Acid] results in decreased activity of LCAT protein] (PMID 25218494)
- [Fructose co-treated with Dietary Fats co-treated with Cholesterol, Dietary] results in decreased expression of LDLR mRNA (PMID 19509184)
- [lard co-treated with Cholesterol, Dietary] results in increased secretion of LEP protein (PMID 23691094)
- nuciferine inhibits the reaction [[lard co-treated with Cholesterol, Dietary] results in increased secretion of LEP protein] (PMID 23691094)
- [Coconut Oil co-treated with Cholesterol, Dietary co-treated with Cholic Acid] results in decreased activity of LPL protein (PMID 25218494)
- geraniol inhibits the reaction [[Coconut Oil co-treated with Cholesterol, Dietary co-treated with Cholic Acid] results in decreased activity of LPL protein] (PMID 25218494)
- [lard co-treated with Cholesterol, Dietary] results in increased expression of LPL mRNA (PMID 23691094)
- nuciferine inhibits the reaction [[lard co-treated with Cholesterol, Dietary] results in increased expression of LPL mRNA] (PMID 23691094)
- [Fructose co-treated with Dietary Fats co-treated with Cholesterol, Dietary] results in decreased expression of MTTP mRNA (PMID 19509184)
- [lard co-treated with Cholesterol, Dietary] results in decreased expression of MTTP mRNA (PMID 23691094)
- nuciferine inhibits the reaction [[lard co-treated with Cholesterol, Dietary] results in decreased expression of MTTP mRNA] (PMID 23691094)
- [Coconut Oil co-treated with Cholesterol, Dietary co-treated with Cholic Acid] results in decreased expression of NFE2L2 protein (PMID 25381951)
- geraniol inhibits the reaction [[Coconut Oil co-treated with Cholesterol, Dietary co-treated with Cholic Acid] results in decreased expression of NFE2L2 protein] (PMID 25381951)
- [lard co-treated with Cholesterol, Dietary] results in increased expression of NR1H3 mRNA (PMID 23691094)
- nuciferine inhibits the reaction [[lard co-treated with Cholesterol, Dietary] results in increased expression of NR1H3 mRNA] (PMID 23691094)
- [Fructose co-treated with Dietary Fats co-treated with Cholesterol, Dietary] results in decreased expression of PPARA protein (PMID 19509184)
- [lard co-treated with Cholesterol, Dietary] results in decreased expression of PPARA mRNA (PMID 23691094)
- [lard co-treated with Cholesterol, Dietary] results in decreased expression of PPARA protein (PMID 23691094)
- nuciferine inhibits the reaction [[lard co-treated with Cholesterol, Dietary] results in decreased expression of PPARA mRNA] (PMID 23691094)
- nuciferine inhibits the reaction [[lard co-treated with Cholesterol, Dietary] results in decreased expression of PPARA protein] (PMID 23691094)
- [lard co-treated with Cholesterol, Dietary] results in increased expression of PPARG mRNA (PMID 23691094)
- nuciferine inhibits the reaction [[lard co-treated with Cholesterol, Dietary] results in increased expression of PPARG mRNA] (PMID 23691094)
- [Fructose co-treated with Dietary Fats co-treated with Cholesterol, Dietary] results in increased expression of PPARGC1A mRNA (PMID 19509184)
- [Fructose co-treated with Dietary Fats co-treated with Cholesterol, Dietary] results in increased expression of PTPN1 protein (PMID 19509184)
- [Fructose co-treated with Dietary Fats co-treated with Cholesterol, Dietary] results in increased expression of SCARB1 mRNA (PMID 19509184)
- [lard co-treated with Cholesterol, Dietary] results in increased expression of SCD mRNA (PMID 23691094)
- nuciferine inhibits the reaction [[lard co-treated with Cholesterol, Dietary] results in increased expression of SCD mRNA] (PMID 23691094)
- [Fructose co-treated with Dietary Fats co-treated with Cholesterol, Dietary] results in increased expression of SCD1 mRNA (PMID 19509184)
- [Fructose co-treated with Dietary Fats co-treated with Cholesterol, Dietary] results in increased expression of SCD1 protein (PMID 19509184)
- [Fructose co-treated with Dietary Fats co-treated with Cholesterol, Dietary] results in increased expression of SREBF1 mRNA (PMID 19509184)
- [lard co-treated with Cholesterol, Dietary] results in increased expression of SREBF1 mRNA (PMID 23691094)
- [lard co-treated with Cholesterol, Dietary] results in increased expression of SREBF1 protein (PMID 23691094)
- nuciferine inhibits the reaction [[lard co-treated with Cholesterol, Dietary] results in increased expression of SREBF1 mRNA] (PMID 23691094)
- nuciferine inhibits the reaction [[lard co-treated with Cholesterol, Dietary] results in increased expression of SREBF1 protein] (PMID 23691094)
- [Fructose co-treated with Dietary Fats co-treated with Cholesterol, Dietary] results in decreased expression of SREBF2 mRNA (PMID 19509184)
- [lard co-treated with Cholesterol, Dietary] results in increased expression of TNF mRNA (PMID 23691094)
- [lard co-treated with Cholesterol, Dietary] results in increased secretion of TNF protein (PMID 23691094)
- nuciferine inhibits the reaction [[lard co-treated with Cholesterol, Dietary] results in increased expression of TNF mRNA] (PMID 23691094)
- nuciferine inhibits the reaction [[lard co-treated with Cholesterol, Dietary] results in increased secretion of TNF protein] (PMID 23691094)

Effects on cell and tissue processes:
- [[lard co-treated with Cholesterol, Dietary] results in increased cell death] which results in increased inflammatory response, in Liver (PMID 23691094)
- nuciferine inhibits the reaction [[[lard co-treated with Cholesterol, Dietary] results in increased cell death] which results in increased inflammatory response], in Liver (PMID 23691094)
- [Coconut Oil co-treated with Cholesterol, Dietary co-treated with Cholic Acid] results in decreased cell redox homeostasis, in Liver (PMID 26004525)
- [Coconut Oil co-treated with Cholesterol, Dietary co-treated with Cholic Acid] results in decreased cell redox homeostasis, in Heart (PMID 26004525)
- [Coconut Oil co-treated with Cholesterol, Dietary co-treated with Cholic Acid] results in decreased cell redox homeostasis, in Aorta (PMID 26004525)
- [[Coconut Oil co-treated with Cholesterol, Dietary co-treated with Cholic Acid] results in decreased cell redox homeostasis] which results in decreased abundance of alpha-Tocopherol, in Liver (PMID 26004525)
- [[Coconut Oil co-treated with Cholesterol, Dietary co-treated with Cholic Acid] results in decreased cell redox homeostasis] which results in decreased abundance of alpha-Tocopherol, in Heart (PMID 26004525)
- [[Coconut Oil co-treated with Cholesterol, Dietary co-treated with Cholic Acid] results in decreased cell redox homeostasis] which results in decreased abundance of alpha-Tocopherol, in Aorta (PMID 26004525)
- [[Coconut Oil co-treated with Cholesterol, Dietary co-treated with Cholic Acid] results in decreased cell redox homeostasis] which results in decreased abundance of Ascorbic Acid, in Liver (PMID 26004525)
- [[Coconut Oil co-treated with Cholesterol, Dietary co-treated with Cholic Acid] results in decreased cell redox homeostasis] which results in decreased abundance of Ascorbic Acid, in Heart (PMID 26004525)
- [[Coconut Oil co-treated with Cholesterol, Dietary co-treated with Cholic Acid] results in decreased cell redox homeostasis] which results in decreased abundance of Ascorbic Acid, in Aorta (PMID 26004525)
- [[Coconut Oil co-treated with Cholesterol, Dietary co-treated with Cholic Acid] results in decreased cell redox homeostasis] which results in decreased abundance of Glutathione, in Liver (PMID 26004525)
- [[Coconut Oil co-treated with Cholesterol, Dietary co-treated with Cholic Acid] results in decreased cell redox homeostasis] which results in decreased abundance of Glutathione, in Heart (PMID 26004525)
- [[Coconut Oil co-treated with Cholesterol, Dietary co-treated with Cholic Acid] results in decreased cell redox homeostasis] which results in decreased abundance of Glutathione, in Aorta (PMID 26004525)
- geraniol inhibits the reaction [[Coconut Oil co-treated with Cholesterol, Dietary co-treated with Cholic Acid] results in decreased cell redox homeostasis], in Liver (PMID 26004525)
- geraniol inhibits the reaction [[Coconut Oil co-treated with Cholesterol, Dietary co-treated with Cholic Acid] results in decreased cell redox homeostasis], in Heart (PMID 26004525)
- geraniol inhibits the reaction [[Coconut Oil co-treated with Cholesterol, Dietary co-treated with Cholic Acid] results in decreased cell redox homeostasis], in Aorta (PMID 26004525)
- geraniol inhibits the reaction [[[Coconut Oil co-treated with Cholesterol, Dietary co-treated with Cholic Acid] results in decreased cell redox homeostasis] which results in decreased abundance of alpha-Tocopherol], in Liver (PMID 26004525)
- geraniol inhibits the reaction [[[Coconut Oil co-treated with Cholesterol, Dietary co-treated with Cholic Acid] results in decreased cell redox homeostasis] which results in decreased abundance of alpha-Tocopherol], in Heart (PMID 26004525)
- geraniol inhibits the reaction [[[Coconut Oil co-treated with Cholesterol, Dietary co-treated with Cholic Acid] results in decreased cell redox homeostasis] which results in decreased abundance of alpha-Tocopherol], in Aorta (PMID 26004525)
- geraniol inhibits the reaction [[[Coconut Oil co-treated with Cholesterol, Dietary co-treated with Cholic Acid] results in decreased cell redox homeostasis] which results in decreased abundance of Ascorbic Acid], in Liver (PMID 26004525)
- geraniol inhibits the reaction [[[Coconut Oil co-treated with Cholesterol, Dietary co-treated with Cholic Acid] results in decreased cell redox homeostasis] which results in decreased abundance of Ascorbic Acid], in Heart (PMID 26004525)
- geraniol inhibits the reaction [[[Coconut Oil co-treated with Cholesterol, Dietary co-treated with Cholic Acid] results in decreased cell redox homeostasis] which results in decreased abundance of Ascorbic Acid], in Aorta (PMID 26004525)
- geraniol inhibits the reaction [[[Coconut Oil co-treated with Cholesterol, Dietary co-treated with Cholic Acid] results in decreased cell redox homeostasis] which results in decreased abundance of Glutathione], in Liver (PMID 26004525)
- geraniol inhibits the reaction [[[Coconut Oil co-treated with Cholesterol, Dietary co-treated with Cholic Acid] results in decreased cell redox homeostasis] which results in decreased abundance of Glutathione], in Heart (PMID 26004525)
- geraniol inhibits the reaction [[[Coconut Oil co-treated with Cholesterol, Dietary co-treated with Cholic Acid] results in decreased cell redox homeostasis] which results in decreased abundance of Glutathione], in Aorta (PMID 26004525)
- [Coconut Oil co-treated with Cholesterol, Dietary co-treated with Cholic Acid] results in decreased cholesterol homeostasis, in Plasma (PMID 25218494, 25381951, 26004525)
- [Coconut Oil co-treated with Cholesterol, Dietary co-treated with Cholic Acid] results in decreased cholesterol homeostasis, in Liver (PMID 25218494)
- [Coconut Oil co-treated with Cholesterol, Dietary co-treated with Cholic Acid] results in decreased cholesterol homeostasis, in Heart (PMID 25218494)
- [Coconut Oil co-treated with Cholesterol, Dietary co-treated with Cholic Acid] results in decreased cholesterol homeostasis, in Aorta (PMID 25218494)
- [[Coconut Oil co-treated with Cholesterol, Dietary co-treated with Cholic Acid] results in decreased cholesterol homeostasis] which results in decreased abundance of Cholesterol, HDL, in Plasma (PMID 25381951)
- [[Coconut Oil co-treated with Cholesterol, Dietary co-treated with Cholic Acid] results in decreased cholesterol homeostasis] which results in increased abundance of Cholesterol, in Plasma (PMID 25218494, 26004525)
- [[Coconut Oil co-treated with Cholesterol, Dietary co-treated with Cholic Acid] results in decreased cholesterol homeostasis] which results in increased abundance of Cholesterol, in Liver (PMID 25218494)
- [[Coconut Oil co-treated with Cholesterol, Dietary co-treated with Cholic Acid] results in decreased cholesterol homeostasis] which results in increased abundance of Cholesterol, in Heart (PMID 25218494)
- [[Coconut Oil co-treated with Cholesterol, Dietary co-treated with Cholic Acid] results in decreased cholesterol homeostasis] which results in increased abundance of Cholesterol, in Aorta (PMID 25218494)
- [[Coconut Oil co-treated with Cholesterol, Dietary co-treated with Cholic Acid] results in decreased cholesterol homeostasis] which results in increased abundance of Cholesterol, LDL, in Plasma (PMID 25381951)
- geraniol inhibits the reaction [[Coconut Oil co-treated with Cholesterol, Dietary co-treated with Cholic Acid] results in decreased cholesterol homeostasis], in Plasma (PMID 25218494, 25381951, 26004525)
- geraniol inhibits the reaction [[Coconut Oil co-treated with Cholesterol, Dietary co-treated with Cholic Acid] results in decreased cholesterol homeostasis], in Liver (PMID 25218494)
- geraniol inhibits the reaction [[Coconut Oil co-treated with Cholesterol, Dietary co-treated with Cholic Acid] results in decreased cholesterol homeostasis], in Heart (PMID 25218494)
- geraniol inhibits the reaction [[Coconut Oil co-treated with Cholesterol, Dietary co-treated with Cholic Acid] results in decreased cholesterol homeostasis], in Aorta (PMID 25218494)
- geraniol inhibits the reaction [[[Coconut Oil co-treated with Cholesterol, Dietary co-treated with Cholic Acid] results in decreased cholesterol homeostasis] which results in decreased abundance of Cholesterol, HDL], in Plasma (PMID 25381951)
- geraniol inhibits the reaction [[[Coconut Oil co-treated with Cholesterol, Dietary co-treated with Cholic Acid] results in decreased cholesterol homeostasis] which results in increased abundance of Cholesterol], in Plasma (PMID 25218494, 26004525)
- geraniol inhibits the reaction [[[Coconut Oil co-treated with Cholesterol, Dietary co-treated with Cholic Acid] results in decreased cholesterol homeostasis] which results in increased abundance of Cholesterol], in Liver (PMID 25218494)
- geraniol inhibits the reaction [[[Coconut Oil co-treated with Cholesterol, Dietary co-treated with Cholic Acid] results in decreased cholesterol homeostasis] which results in increased abundance of Cholesterol], in Heart (PMID 25218494)
- geraniol inhibits the reaction [[[Coconut Oil co-treated with Cholesterol, Dietary co-treated with Cholic Acid] results in decreased cholesterol homeostasis] which results in increased abundance of Cholesterol], in Aorta (PMID 25218494)
- geraniol inhibits the reaction [[[Coconut Oil co-treated with Cholesterol, Dietary co-treated with Cholic Acid] results in decreased cholesterol homeostasis] which results in increased abundance of Cholesterol, LDL], in Plasma (PMID 25381951)
- [Cholesterol, Dietary co-treated with Dietary Fats] affects cholesterol metabolic process, in Plasma (PMID 20974698)
- [[Cholesterol, Dietary co-treated with Dietary Fats] affects cholesterol metabolic process] which results in increased abundance of Cholesterol, in Plasma (PMID 20974698)
- diethyl 2-((3-dimethylcarbamoyl-4-((4'-trifluoromethylbiphenyl-2-carbonyl)amino)phenyl)acetyloxymethyl)-2-phenylmalonate inhibits the reaction [[[Cholesterol, Dietary co-treated with Dietary Fats] affects cholesterol metabolic process] which results in increased abundance of Cholesterol], in Plasma (PMID 20974698)
- [[lard co-treated with Cholesterol, Dietary] affects cholesterol metabolic process] which results in increased secretion of Cholesterol, in Serum (PMID 23691094)
- nuciferine inhibits the reaction [[[lard co-treated with Cholesterol, Dietary] affects cholesterol metabolic process] which results in increased secretion of Cholesterol], in Serum (PMID 23691094)
- [Coconut Oil co-treated with Cholesterol, Dietary co-treated with Cholic Acid] results in decreased fatty acid homeostasis, in Plasma (PMID 25218494, 26004525)
- [Coconut Oil co-treated with Cholesterol, Dietary co-treated with Cholic Acid] results in decreased fatty acid homeostasis, in Liver (PMID 25218494)
- [Coconut Oil co-treated with Cholesterol, Dietary co-treated with Cholic Acid] results in decreased fatty acid homeostasis, in Heart (PMID 25218494)
- [Coconut Oil co-treated with Cholesterol, Dietary co-treated with Cholic Acid] results in decreased fatty acid homeostasis, in Aorta (PMID 25218494)
- [[Coconut Oil co-treated with Cholesterol, Dietary co-treated with Cholic Acid] results in decreased fatty acid homeostasis] which results in increased abundance of Fatty Acids, Nonesterified, in Plasma (PMID 25218494, 26004525)
- [[Coconut Oil co-treated with Cholesterol, Dietary co-treated with Cholic Acid] results in decreased fatty acid homeostasis] which results in increased abundance of Fatty Acids, Nonesterified, in Liver (PMID 25218494)
- [[Coconut Oil co-treated with Cholesterol, Dietary co-treated with Cholic Acid] results in decreased fatty acid homeostasis] which results in increased abundance of Fatty Acids, Nonesterified, in Heart (PMID 25218494)
- [[Coconut Oil co-treated with Cholesterol, Dietary co-treated with Cholic Acid] results in decreased fatty acid homeostasis] which results in increased abundance of Fatty Acids, Nonesterified, in Aorta (PMID 25218494)
- geraniol inhibits the reaction [[Coconut Oil co-treated with Cholesterol, Dietary co-treated with Cholic Acid] results in decreased fatty acid homeostasis], in Plasma (PMID 25218494, 26004525)
- geraniol inhibits the reaction [[Coconut Oil co-treated with Cholesterol, Dietary co-treated with Cholic Acid] results in decreased fatty acid homeostasis], in Liver (PMID 25218494)
- geraniol inhibits the reaction [[Coconut Oil co-treated with Cholesterol, Dietary co-treated with Cholic Acid] results in decreased fatty acid homeostasis], in Heart (PMID 25218494)
- geraniol inhibits the reaction [[Coconut Oil co-treated with Cholesterol, Dietary co-treated with Cholic Acid] results in decreased fatty acid homeostasis], in Aorta (PMID 25218494)
- geraniol inhibits the reaction [[[Coconut Oil co-treated with Cholesterol, Dietary co-treated with Cholic Acid] results in decreased fatty acid homeostasis] which results in increased abundance of Fatty Acids, Nonesterified], in Plasma (PMID 25218494, 26004525)
- geraniol inhibits the reaction [[[Coconut Oil co-treated with Cholesterol, Dietary co-treated with Cholic Acid] results in decreased fatty acid homeostasis] which results in increased abundance of Fatty Acids, Nonesterified], in Liver (PMID 25218494)
- geraniol inhibits the reaction [[[Coconut Oil co-treated with Cholesterol, Dietary co-treated with Cholic Acid] results in decreased fatty acid homeostasis] which results in increased abundance of Fatty Acids, Nonesterified], in Heart (PMID 25218494)
